MNXR205015: reaction in the MetaNetX namespace

Reaction: ADP-L-glycero-D-manno-heptose (MNXM1108521) + Glucosyl-glucosyl-galactosyl-glucosyl-inner core oligosaccharide lipid A (MNXM738096) = ADP (MNXM40333) + LPS core (MNXM60425)
Not balanced or not checked.
Compounds:
- ADP-L-glycero-D-manno-heptose (MNXM1108521; chebi:15915), C17H27N5O16P2, charge 0, SMILES NC1=C2N=CN([C@@H]3O[C@H](COP(=O)(O)OP(=O)(O)OC4O[C@H]([C@@H](O)CO)[C@@H](O)[C@H](O)[C@@H]4O)[C@@H](O)[C@H]3O)C2=NC=N1
- Glucosyl-glucosyl-galactosyl-glucosyl-inner core oligosaccharide lipid A (MNXM738096; biggM:gggagicolipa), C169H295N2O94P4, charge -7, SMILES CCCCCCCCCCCCCC(=O)OC(CCCCCCCCCCC)CC(=O)OC1C(NC(=O)CC(CCCCCCCCCCC)OC(=O)CCCCCCCCCCC)C(OCC2OC(OP(=O)([O-])O)C(NC(=O)CC(O)CCCCCCCCCCC)C(OC(=O)CC(O)CCCCCCCCCCC)C2O)OC(COC2(C(=O)[O-])CC(OC3(C(=O)[O-])CC(OC4(C(=O)[O-])CC(O)C(O)C(C(O)CO)O4)C(OC4OC(C)C(O)C(O)C4O)C(C(O)CO)O3)C(OC3OC(C(O)CO)C(OP(=O)([O-])O)C(OC4OC(C(O)COC5OC(C(O)CO)C(O)C(O)C5O)C(OP(=O)([O-])O)C(OC5OC(COC6OC(CO)C(O)C(O)C6O)C(O)C(OC6OC(CO)C(O)C(O)C6OC6OC(CO)C(O)C(O)C6O)C5O)C4O)C3O)C(C(O)CO)O2)C1OP(=O)([O-])O
- ADP (MNXM40333; chebi:456216), C10H12N5O10P2, charge -3, SMILES NC1=NC=NC2=C1N=CN2[C@@H]1O[C@H](COP(=O)([O-])OP(=O)([O-])[O-])[C@@H](O)[C@H]1O
- LPS core (MNXM60425; chebi:89983), C175H317N5O101P6, charge 0, SMILES CCCCCCCCCCCCCC(=O)O[C@H](CCCCCCCCCCC)CC(=O)O[C@@H]1[C@@H](NC(=O)C[C@@H](CCCCCCCCCCC)OC(=O)CCCCCCCCCCC)[C@H](OC[C@H]2O[C@H](OP(=O)(O)O)[C@H](NC(=O)C[C@H](O)CCCCCCCCCCC)[C@@H](OC(=O)C[C@H](O)CCCCCCCCCCC)[C@@H]2O)O[C@H](CO[C@]2(C(=O)O)C[C@@H](O[C@]3(C(=O)O)C[C@@H](O[C@]4(C(=O)O)C[C@@H](OP(=O)(O)OCCN)[C@H](O)[C@@H]([C@@H](O)CO)O4)[C@H](O)[C@@H]([C@@H](O)CO)O3)[C@H](OC3O[C@H]([C@@H](O)CO)[C@@H](OP(=O)(O)OP(=O)(O)OCCN)[C@H](OC4O[C@H]([C@@H](O)COC5O[C@H]([C@@H](O)CO)[C@@H](OP(=O)(O)O)[C@H](O)[C@@H]5O)[C@@H](O)[C@H](OC5O[C@H](CO[C@H]6O[C@H](CO)[C@H](O)[C@H](O)[C@H]6O)[C@@H](O)[C@H](O[C@H]6O[C@H](CO)[C@H](O)[C@H](O)[C@H]6OC6O[C@H](CO)[C@@H](O)[C@H](O)[C@H]6O[C@@H]6O[C@H](CO)[C@@H](O)[C@H](O)[C@H]6NC(C)=O)[C@H]5O)[C@@H]4O)[C@@H]3O)[C@@H]([C@@H](O)CO)O2)[C@H]1OP(=O)(O)O

The same reaction in each source database:
- VMH HEPT4: ADP-L-glycero-D-manno-heptose + glucosyl-glucosyl-galactosyl-glucosyl-inner core oligosaccharide lipid A => h + ADP + core oligosaccharide lipid A
